(19E)-geissoschizine + NADPH + H(+) = (16R,19E)-isositsirikine + NADP(+)
Rhea reaction RHEA:83839

Left side:
- (19E)-geissoschizine: CHEBI:17037; formula C21H24N2O3, charge 0; SMILES C/C=C1/CN2CCc3c([nH]c4ccccc34)[C@@H]2C[C@@H]1/C(=C/O)C(=O)OC
- NADPH [NADPH(4−)]: CHEBI:57783; formula C21H26N7O17P3, charge -4; SMILES NC(=O)C1=CN([C@@H]2O[C@H](COP(=O)([O-])OP(=O)([O-])OC[C@H]3O[C@@H](n4cnc5c(N)ncnc54)[C@H](OP(=O)([O-])[O-])[C@@H]3O)[C@@H](O)[C@H]2O)C=CC1
- H(+) [hydron]: CHEBI:15378; formula H, charge 1; SMILES [H+]
Right side:
- (16R,19E)-isositsirikine: CHEBI:70508; formula C21H26N2O3, charge 0; SMILES C/C=C1/CN2CCc3c([nH]c4ccccc34)[C@@H]2C[C@@H]1[C@H](CO)C(=O)OC
- NADP(+) [NADP(3−)]: CHEBI:58349; formula C21H25N7O17P3, charge -3; SMILES NC(=O)c1ccc[n+]([C@@H]2O[C@H](COP(=O)([O-])OP(=O)([O-])OC[C@H]3O[C@@H](n4cnc5c(N)ncnc54)[C@H](OP(=O)([O-])[O-])[C@@H]3O)[C@@H](O)[C@H]2O)c1
Reaction SMILES (left to right): [H][C@@]12C[C@H](/C(=C/O)C(=O)OC)/C(=C\C)CN1CCC1=C2NC2=CC=CC=C21.NC(=O)C1=CN([C@@H]2O[C@H](COP(=O)([O-])OP(=O)([O-])OC[C@H]3O[C@@H](N4C=NC5=C4N=CN=C5N)[C@H](OP(=O)([O-])[O-])[C@@H]3O)[C@@H](O)[C@H]2O)C=CC1.[H+]>>[H][C@]1([C@H](CO)C(=O)OC)C[C@@]2([H])C3=C(CCN2C/C1=C/C)C1=C(C=CC=C1)N3.NC(=O)C1=CC=C[N+]([C@@H]2O[C@H](COP(=O)([O-])OP(=O)([O-])OC[C@H]3O[C@@H](N4C=NC5=C4N=CN=C5N)[C@H](OP(=O)([O-])[O-])[C@@H]3O)[C@@H](O)[C@H]2O)=C1
Status: approved, chemically balanced.
Cross-references: MetaCyc RXN-19981

Enzymes curated in Swiss-Prot (1 proteins, 1 organisms):
- Alstonia scholaris (Dogbane) (Echites scholaris): GS, Geissoschizine synthase (A0A9E7LUR3; physiological direction left-to-right; experimental; PMID:36349266)

Literature: PMID:36349266
